Relations of Homo sapiens CACNA1D in HumanCyc, through Pathway Commons
These relations were computed from reaction records, so a cited paper may support only one of the underlying steps.

CACNA1D catalyses a step that follows the step catalysed by SLC24A1 [PMID 1309948, 2457808, 2844759, 5961668, 6218823, 8107964 and 56 more]; SLC8A3 [PMID 1309948, 1374913, 2457808, 2844759, 5961668, 6218823 and 68 more].
CACNA1D catalyses a step that precedes the step catalysed by SLC24A1 [PMID 1309948, 2457808, 2844759, 5961668, 6218823, 8107964 and 56 more]; SLC8A3 [PMID 1309948, 1374913, 2457808, 2844759, 5961668, 6218823 and 54 more].
CACNA1D controls transport of the chemical calcium(2+) [PMID 1309948, 2457808, 2844759, 5961668, 6218823, 7641683 and 63 more].